Pathway: ppGpp biosynthesis
Organism: Salmonella typhimurium (strain LT2 / SGSC1412 / ATCC 700720)

Class: Purine metabolism

Sub-pathway: ppGpp from GTP
Step 2 of 2: Guanosine-5'-triphosphate,3'-diphosphate pyrophosphatase, gene gppA (STM3913), UniProt P0A267, EC 3.6.1.40
  guanosine 3'-diphosphate 5'-triphosphate + H2O = guanosine 3',5'-bis(diphosphate) + phosphate + H(+) [RHEA:13073]
  Function: Catalyzes the conversion of pppGpp to ppGpp. Guanosine pentaphosphate (pppGpp) is a cytoplasmic signaling molecule which together with ppGpp controls the 'stringent response', an adaptive process that allows bacteria to respond to amino acid starvation, resulting in the coordinated regulation of numerous cellular activities.
  Evidence for the pathway: by sequence model
